A KEGG ortholog group

Pathways
- Polycomb repressive complex (map03083)

Diseases
- Cohen-Gibson syndrome (H02477)

Functional classification
- KEGG Orthology (KO) > Brite Hierarchies > Protein families: genetic information processing > Chromosome and associated proteins
- Chromosome and associated proteins > Eukaryotic type > Histone modification proteins > Polycomb repressive complex (PRC) and associated proteins > PRC2.1
- Chromosome and associated proteins > Eukaryotic type > Histone modification proteins > Polycomb repressive complex (PRC) and associated proteins > PRC2.2

Name of this ortholog: polycomb protein EED
KEGG ortholog K11462
Symbol: EED

Genes in model organisms
- Homo sapiens (human): EED
- Mus musculus (house mouse): Eed
- Drosophila melanogaster (fruit fly): esc, escl
- Caenorhabditis elegans (nematode): mes-6
- Arabidopsis thaliana (thale cress): FIE
- Rattus norvegicus (rat): Eed
- Danio rerio (zebrafish): eed
- Oryza sativa japonica (Japanese rice): fie, 9271694

References
- Sewalt RG et al. Characterization of interactions between the mammalian polycomb-group proteins Enx1/EZH2 and EED suggests the existence of different mammalian polycomb-group protein complexes. Mol Cell Biol 18:3586-95 (1998) PMID:9584199
